# small subunit ribosomal protein S26e
KEGG ortholog K02976
Symbol: RP-S26e, RPS26

Pathways
* Ribosome (map03010)
* Coronavirus disease - COVID-19 (map05171)

Diseases
* Diamond-Blackfan anemia (H00237)

Functional classification
* KEGG Orthology (KO) > Brite Hierarchies > Protein families: genetic information processing > Ribosome
* Ribosome > Ribosomal proteins > Eukaryotes > Small subunit
* Ribosome > Ribosomal proteins > Archaea > Small subunit
* Ribosomal proteins [br01610.html] > Ribosomal proteins in prokaryotes and eukaryotes

Genes in model organisms
* Homo sapiens (human): RPS26
* Mus musculus (house mouse): Rps26
* Drosophila melanogaster (fruit fly): RpS26
* Caenorhabditis elegans (nematode): rps-26
* Saccharomyces cerevisiae (budding yeast): RPS26B, RPS26A
* Arabidopsis thaliana (thale cress): AT2G40510, AT2G40590, AT3G56340
* Rattus norvegicus (rat): Rps26-ps11, Rps26l6, Rps26l5, 108352688, 134478821, Rps26, Rps26l1, Rps26-ps13, Rps26-ps12, Rps26l4
* Danio rerio (zebrafish): rps26, rps26l
* Schizosaccharomyces pombe (fission yeast): rps2602, rps2601
* Oryza sativa japonica (Japanese rice): OsJ_03907, 4339104

Cross-references
* GO: 0022627

References
* Sharifulin D et al. A central fragment of ribosomal protein S26 containing the eukaryote-specific motif YxxPKxYxK is a key component of the ribosomal binding site of mRNA region 5' of the E site codon. Nucleic Acids Res 40:3056-65 (2012) doi:10.1093/nar/gkr1212
* Vincent S et al. S26 ribosomal protein RNA: an invariant control for gene regulation experiments in eucaryotic cells and tissues. Nucleic Acids Res 21:1498 (1993) PMID:8464749
